Type: small molecule
Organism: Homo sapiens

Curated causal relations that act on it:
1. Nucleolar ribonuclease P complex (complex: RPP25, RPP40, POP7, RPP14, POP4, RPP38, RPP30, RPP21, POP1, POP5) up-regulates the quantity of [this small molecule] by chemical modification.
  Evidence (PMID 30454648; Homo sapiens): Ribonuclease (RNase) P is a ubiquitous ribozyme that cleaves the 5' leader from precursor tRNAs. Here, we report cryo-electron microscopy structures of the human nuclear RNase P alone and in complex with tRNAVal. Human RNase P is a large ribonucleoprotein complex that contains 10 protein components and one catalytic RNA.
2. RNA Polymerase III (complex: POLR3A, POLR1C, POLR3G, CRCP, POLR3D, POLR1D, POLR2E, POLR2H, POLR2K, POLR2F, POLR2L, POLR3C, POLR3F, POLR3E, POLR3B, POLR3K, POLR3H) up-regulates the quantity of [this small molecule] by chemical modification.
  Evidence (PMID 27911719; Homo sapiens): RNAPIII is specialized for transcription of short, abundant nonprotein-coding RNA transcripts. In addition to all tRNAs, RNAPIII transcribes the 5S rRNA and other essential RNAs, including the U6 small nuclear RNA (snRNA), the snR52 small nucleolar RNA and the RNA components of the signal recognition particle (SRP1) and RNase P (RPR1)
3. NARS1 (Asparagine--tRNA ligase, cytoplasmic) down-regulates the quantity of [this small molecule] by chemical modification.
  Evidence (PMID 32788587; Homo sapiens): Asparaginyl-tRNA synthetase1 (NARS1) is a member of the ubiquitously expressed cytoplasmic Class IIa family of tRNA synthetases required for protein translation. Asparaginyl-tRNA synthetase1 (NARS1) belongs to the class IIa family, based upon a 7 beta-strand protein structure. There are two NARS genes: NARS1 functions in the cytoplasm while NARS2 functions in mitochondria, solely responsible for asparagine tRNA charging in these locations.
4. NARS2 (Asparaginyl-tRNA synthetase) down-regulates the quantity of [this small molecule] by chemical modification.
  Evidence (PMID 32788587; Homo sapiens): Asparaginyl-tRNA synthetase1 (NARS1) is a member of the ubiquitously expressed cytoplasmic Class IIa family of tRNA synthetases required for protein translation. Asparaginyl-tRNA synthetase1 (NARS1) belongs to the class IIa family, based upon a 7 beta-strand protein structure. There are two NARS genes: NARS1 functions in the cytoplasm while NARS2 functions in mitochondria, solely responsible for asparagine tRNA charging in these locations.

Regulated entity: tRNA(Asn)
Identifier: CHEBI:29172